Organism: Homo sapiens
Category: Drug Action

Compounds and other labels in the diagram
Chlorcyclizine

Pathway: Chlorcyclizine Drug Metabolism Action Pathway (PW145897)